Regulon: MetR regulon
Organism: Pseudomonas mendocina ymp
Source: RegPrecise 3
Regulator type: Transcription factor
Regulation mode: repressor (activator)
Size: 3 genes in 3 operons
Method: comparative genomics reconstruction; positions are relative to the first gene's start codon
Biological process: Methionine biosynthesis
Effector: Homocysteine
Regulator family: LysR
Regulator locus tag: Pmen_1682
Regulog: MetR - Pseudomonadaceae

Regulated operons:
Operon metH
  Site: CATGAATGAAATTCATG at -97 (score 5.2)
  metH (Pmen_2159): 5-methyltetrahydrofolate--homocysteine methyltransferase, B12-dependent (EC 2.1.1.13)
Operon metR
  Sites: AGTGAGACAAACTCAAG at -115 (score 4.9); CTAAAGATTTACTCATG at -84 (score 3.8)
  metR (Pmen_1682): Homocysteine-responsive transcriptional regulator of methionine metabolism, LysR family
Operon metE
  Sites: CATGAGTAAATCTTTAG at -102 (score 3.8); CTTGAGTTTGTCTCACT at -71 (score 4.9)
  metE (Pmen_1683): 5-methyltetrahydropteroyltriglutamate--homocysteine methyltransferase (EC 2.1.1.14)
